A lipid-related gene of Danio rerio (LIPID MAPS Proteome Database).

Similarity: Belongs to the phospholipase A2 family.
Subcellular Location: Secreted .
GO function: calcium ion binding (IEA); phospholipase A2 activity (IEA)
GO process: lipid catabolic process (IEA)
GO component: extracellular region (IEA)
Domains: Phospholipase A2; Phospholipase A2 domain

The entry described above is oc90, otoconin 90 (Danio rerio).